Docosanedioate (cpd20878) in ModelSEED biochemistry

formula C22H40O4, charge -2, mass 370.0; SMILES O=C([O-])CCCCCCCCCCCCCCCCCCCCC(=O)[O-]; InChIKey DGXRZJSPDXZJFG-UHFFFAOYSA-L

Synonyms: C22:0-DCA(2-); docosanedioic acid

KEGG C19625; MetaCyc CPD-13101; ChEBI 76299

Formed in:
- 22-Oxo-docosanoate => Docosanedioate (rxn16297, EC 1.2.-.-)
- H2O + NADP + 22-Oxo-docosanoate => NADPH + 2 H+ + Docosanedioate (rxn22477, EC 1.2.1.-)
- H2O + NAD + 22-Oxo-docosanoate => NADH + 2 H+ + Docosanedioate (rxn50926)
- O2 + 22-Oxo-docosanoate + reduced [NADPH--hemoprotein reductase] <=> H2O + 2 H+ + Docosanedioate + oxidized [NADPH--hemoprotein reductase] (rxn50930)